MAP2 (Homo sapiens): relations recorded in Comparative Toxicogenomics Database
Pathway Commons computed the links between genes from records about chemicals. Many just mean that two genes share a chemical or a treatment in the cited papers.

MAP2 has its expression controlled by BDNF [PMID 29698629, 33713149]; EEF1A2 [PMID 35594436]; EGF [PMID 29698629]; FGF2 [PMID 29698629, 32733202, 37664457]; GDNF [PMID 33713149]; KDM1A [PMID 29581250]; NGF [PMID 29698629]; NOG [PMID 27188386]; NTF3 [PMID 16996685]; TGFB1 [PMID 30165855]; TGFB3 [PMID 33713149].
MAP2 is affected by (S)-colchicine [PMID 34748853]; 17beta-estradiol [PMID 30165855]; 17beta-hydroxy-5alpha-androstan-3-one [PMID 29581250]; 2-methylcholine [PMID 21179406]; 2-palmitoylglycerol [PMID 37199045]; 3',5'-cyclic AMP [PMID 33713149]; 3-isobutyl-1-methyl-7H-xanthine [PMID 29698629]; 5-fluorouracil [PMID 16510598]; 9-cis-retinoic acid [PMID 23500671, 36805303]; Arsenic [PMID 25304211]; Arsenic Trioxide [PMID 15894607]; CGP 52608 [PMID 28238834]; Copper [PMID 20971185]; FR900359 [PMID 37730182]; Glyphosate [PMID 35485992]; L-ascorbic acid [PMID 33713149]; Lactic Acid [PMID 30851411]; N-acetyl-L-cysteine [PMID 28153600]; Silver [PMID 27593553]; Tryptanthrine [PMID 23500671]; aflatoxin B1 [PMID 27153756, 34748853]; aldicarb [PMID 32949729]; all-trans-retinoic acid [PMID 15464216, 16424397, 16944780, 16996685, 17130476, 21934132 and 7 more]; amantadine [PMID 34748853]; antimycin A [PMID 33512557].
MAP2 is affected by aristolochic acid A [PMID 33212167]; azoxystrobin [PMID 33512557]; benzo[a]pyrene [PMID 27901495]; bisphenol A [PMID 20678512, 26364221, 27685785, 31601247, 32156529, 32512148 and 2 more]; bucladesine [PMID 29698629]; butanal [PMID 26079696]; cadmium atom [PMID 21172416]; capsaicin [PMID 18405923]; carbaryl [PMID 32949729]; cisplatin [PMID 22023808, 27392435]; colforsin daropate hydrochloride [PMID 34897981]; cyclosporin A [PMID 20106945]; cytarabine [PMID 21198554]; deguelin [PMID 33512557]; dieldrin [PMID 32949729]; diquat [PMID 21172416]; dorsomorphin [PMID 27188386]; doxorubicin [PMID 29803840, 30031762]; enzalutamide [PMID 29581250]; glutathione [PMID 28153600]; heptachlor [PMID 32949729]; hexachlorocyclohexane [PMID 32949729]; hexachlorophene [PMID 32949729]; hydrogen peroxide [PMID 21179406]; ivermectin [PMID 32959892].
MAP2 is affected by leflunomide [PMID 28988120]; methotrexate [PMID 24449571]; methylarsonous acid [PMID 23487506, 23876855]; methylglyoxal [PMID 37431083]; methylmercury chloride [PMID 21385734, 22555245, 23179753]; methylmercury compound [PMID 17980949, 19150642]; nickel dichloride [PMID 25614230]; oxaliplatin [PMID 16510598]; panobinostat [PMID 26272509, 27188386]; paracetamol [PMID 29067470, 33387578]; phenylmercury acetate [PMID 26272509, 27188386]; picoxystrobin [PMID 33512557]; potassium chromate [PMID 22714537]; progesterone [PMID 18037150, 21795739, 23012394]; pyrimidifen [PMID 33512557]; pyrroloquinoline quinone [PMID 28578007]; rotenone [PMID 32481507, 32949729, 33512557]; scopolamine [PMID 22096544]; silver molecular entity [PMID 29703973]; sodium arsenite [PMID 22131109, 22714537, 34032870]; sulforaphane [PMID 31838189]; thifluzamide [PMID 33512557]; trichloroethene [PMID 26018768]; trichostatin A [PMID 24935251, 28542535]; triclosan [PMID 30510588].
MAP2 is affected by valproic acid [PMID 22045034, 22131109, 24383497, 24849673, 24935251, 25524013 and 7 more]; zoledronic acid [PMID 24714768].
MAP2 is in a complex with RORA.